# Mitogen-activated protein kinase kinases
Organism: Homo sapiens
Source: HGNC, mainclass

Members (7):
MAP2K1, MAP2K2, MAP2K3, MAP2K4, MAP2K5, MAP2K6, MAP2K7